3-Hydroxy-2-acetamidofluorene
KEGG compound C14656
Also called: N-(3-Hydroxy-2-fluorenyl)acetamide

## Properties
* Formula: C15H13NO2
* Exact mass: 239.0946
* Mol weight: 239.2692

## Cross-references
* CAS: 1838-56-8
* PubChem: 17395656
* ChEBI: 34335
* NIKKAJI: J881H
